Ortholog: MFS transporter, OPA family, sugar phosphate sensor protein UhpC
KEGG ortholog K07783
Symbol: uhpC

Pathways:
* Two-component system (map02020)

Functional classification:
* KEGG Orthology (KO) > Brite Hierarchies > Protein families: signaling and cellular processes > Transporters
* Transporters > Major facilitator superfamily (MFS) > Phosphate and organophosphate transporters > Organophosphate:Pi antiporter (OPA) family

Genes in model organisms:
* Escherichia coli K-12 MG1655: uhpC

Cross-references:
* COG: COG2271
* TC: 2.A.1.4.4 2.A.1.4.6

References:
* Island MD et al. Structure and function of the uhp genes for the sugar phosphate transport system in Escherichia coli and Salmonella typhimurium. J Bacteriol 174:2754-62 (1992) PMID:1569007
